EC 2.7.7.B5: adenylyltransferase ThiI (BRENDA)
Reaction: tRNA-uridine + ATP = adenylated-tRNA-uridine + diphosphate
Class: Transferases > Transferring phosphorus-containing groups > Nucleotidyltransferases
Synonyms: ThiI

Protein:
- Escherichia coli, Thermotoga maritima, Salmonella enterica [You 2008, Naumann 2005, Tanaka 2009, Martinez-Gomez 2011]

Reaction and mechanism:
- tRNA-uridine + ATP = adenylated-trNA-uridine + diphosphate (RNA binding mechanism of ThiI in which the N-terminal domain recognizes the acceptor-stem region and the C-terminal region causes a conformational change of RNA); Escherichia coli [Tanaka 2009]

Natural substrates and products:
- ThiI is involved in the modification of uridine to 4-thiouridine; Escherichia coli [You 2008]
- ThiI plays a role in the transfer of sulfur from cysteine to both thiamine and 4-thiouridine; Escherichia coli [You 2008]

Substrates and products:
- ATP + TPHE39A -> adenylated TPHE39A + diphosphate (truncated tRNA consisting of 39 nucleotides derived from tRNAPhe, minimal RNA substrate for modification by ThiI. The crystal structure of TPHE39A shows that base pairs in the T-stem are almost completely disrupted, although those in the acceptor-stem are preserved. ThiI can efficiently bind with not only tRNAPhe but also TPHE39A); Escherichia coli [Tanaka 2009]
- tRNA-uridine + ATP -> adenylated-trNA-uridine + diphosphate; Escherichia coli [You 2008]
- tRNA-uridine + ATP -> adenylated-trNA-uridine + diphosphate (based upon sequence alignments, ThiI shares a unique P-loop motif with the PPi synthetase family. ThiI very likely catalyzes the adenylation of a substrate, probably a molecule bearing a carbonyl oxygen); Escherichia coli [You 2008]
- tRNA-uridine + GTP -> adenylated-trNA-uridine + diphosphate (kcat/Km for GTP is about 6fold lower than the value for ATP); Escherichia coli [You 2008]

KM:
- 0.24 mM for ATP (pH 7.5, 22°C); Escherichia coli [You 2008]
- 0.84 mM for GTP (pH 7.5, 22°C); Escherichia coli [You 2008]

kcat:
- 0.113 s-1 for GTP (pH 7.5, 22°C); Escherichia coli [You 2008]
- 0.604 s-1 for ATP (pH 7.5, 22°C); Escherichia coli [You 2008]

Variants:
- construction of two truncated forms of ThiI containing the N-terminal domain including NFLD and THUMP, and the C-terminal domain including the PP-loop and RLD domains, respectively. The N-domain can bind with both tRNAPhe and TPHE39A and recognizes the acceptor-stem region, whereas the C-domain cannot. The C-domain also affects RNA binding by its enthalpically favorable, but entropically unfavorable, contribution. The C-domain induces a conformation change in tRNAPhe; Escherichia coli [Tanaka 2009]
- C207S (using a complementation assay it is shown that mutant is required for 4-thiouridine synthesis but not for thiazole synthesis); Salmonella enterica [Martinez-Gomez 2011]
- C344S (using a complementation assay it is shown that mutant is required for 4-thiouridine synthesis but not for thiazole synthesis); Salmonella enterica [Martinez-Gomez 2011]
- C456S (using a complementation assay it is shown that mutant is required for 4-thiouridine synthesis and for thiazole synthesis); Salmonella enterica [Martinez-Gomez 2011]
- D189A (mutation eliminates in vivo function of the enzyme); Escherichia coli [You 2008]
- D189A (using a complementation assay it is shown that mutant is required for 4-thiouridine synthesis but not for thiazole synthesis); Salmonella enterica [Martinez-Gomez 2011]
- K321M (mutation eliminates in vivo function of the enzyme); Escherichia coli [You 2008]
- K321M (using a complementation assay it is shown that mutant is required for 4-thiouridine synthesis but not for thiazole synthesis); Salmonella enterica [Martinez-Gomez 2011]

pH optimum:
- 7.5 (assay at); Escherichia coli [You 2008]

Temperature optimum:
- 22 °C (assay at); Escherichia coli [You 2008]

Crystal structure:
- THiI-RNA complex; Thermotoga maritima [Naumann 2005]

Purification:
- MBP-fusion protein; Thermotoga maritima [Naumann 2005]

Names used:
- ThiI; Escherichia coli, Thermotoga maritima [You 2008, Naumann 2005]
- ThiI (bifunctional enzyme required for 4-thiouridine biosynthesis and thiamine synthesis. Adenylation activity for ThiI not required for thiazole synthesis); Salmonella enterica [Martinez-Gomez 2011]

References:
[You 2008] You, D.; Xu, T.; Yao, F.; Zhou, X.; Deng, Z. Direct evidence that thil is an ATP pyrophosphatase for the adenylation of uridine in 4-thiouridine biosynthesis (2008), ChemBioChem, 9, 1879-1882.
[Naumann 2005] Naumann, P.-T. Versuche zur Strukturaufklärung bakterieller Thiouridin Synthetasen (2005), PH. D. Thesis Universität Göttingen, 2005, 0000.
[Tanaka 2009] Tanaka, Y.; Yamagata, S.; Kitago, Y.; Yamada, Y.; Chimnaronk, S.; Yao, M.; Tanaka, I. Deduced RNA binding mechanism of ThiI based on structural and binding analyses of a minimal RNA ligand (2009), RNA, 15, 1498-1506.
[Martinez-Gomez 2011] Martinez-Gomez, N.C.; Palmer, L.D.; Vivas, E.; Roach, P.L.; Downs, D.M. The rhodanese domain of ThiI is both necessary and sufficient for synthesis of the thiazole moiety of thiamine in Salmonella enterica (2011), J. Bacteriol., 193, 4582-4587.